C30 botryococcene (cpd40258) in ModelSEED biochemistry

formula C30H50, charge 0; SMILES C=CC(C)(/C=C/[C@H](C)CC/C=C(\C)CCC=C(C)C)CC/C=C(\C)CCC=C(C)C; InChIKey LRCNPQXZCZKGDI-OFGMELEWSA-N

Synonyms: (10S,13R)-10-ethenyl-2,6,10,13,17,21-hexamethyldocosa-2,5,11,16,20-pentaene; (10S,13R)-C30 botryococcene; (6E,10S,11E,13R,16E)-10-ethenyl-2,6,10,13,17,21-hexamethyldocosa-2,6,11,16,20-pentaene; (6E,10S,11E,13R,16E)-2,6,10,13,17,21-hexamethyl-10-vinyldocosa-2,6,11,16,20-pentaene

ChEBI 70786

Formed in:
- NADPH + H+ + presqualene diphosphate => NADP + PPi + C30 botryococcene (rxn50284)
Consumed in:
- 2 S-Adenosyl-L-methionine + C30 botryococcene => 2 S-Adenosyl-homocysteine + 2 H+ + 3,20-dimethyl-1,2,21,22-tetradehydro-2,3,20,21-tetrahydrobotryococcene (rxn50294)
- S-Adenosyl-L-methionine + C30 botryococcene <=> S-Adenosyl-homocysteine + H+ + 3-methyl-1,2-didehydro-2,3-dihydrobotryococcene (rxn50295)
- S-Adenosyl-L-methionine + C30 botryococcene <=> S-Adenosyl-homocysteine + H+ + 20-methyl-21,22-didehydro-20,21-dihydrobotryococcene (rxn50297)